A mathematical model (Homo sapiens)

440. N_Acetylspermidine + O2 __> Putrescine + H2O2 + Aminopropionaldehyde : N_Acetylspermidine [cyto] + O2 [cyto] => Putrescine [cyto] + H2O2 [cyto] + Aminopropionaldehyde [cyto]
441. Cholesterol_ester_palmn __> Cholesterol_ester_pool : Cholesterol_ester_palmn [cyto] => Cholesterol_ester_pool [cyto]
442. Cholesterol_ester_palmn __> Cholesterol_ester_pool : Cholesterol_ester_palmn [lyso] => Cholesterol_ester_pool [lyso]
443. 3_Oxododecanoyl_ACP + NADPH __> D_3_Hydroxydodecanoyl_ACP + NADP+ : 3_Oxododecanoyl_ACP [cyto] + NADPH [cyto] => D_3_Hydroxydodecanoyl_ACP [cyto] + NADP+ [cyto]
444. CTP + DG182_181_P __> CDP_DG182_181 : CTP [cyto] + DG182_181_P [cyto] => CDP_DG182_181 [cyto]
445. CTP + DG182_181_P __> CDP_DG182_181 : CTP [mito] + DG182_181_P [mito] => CDP_DG182_181 [mito]
446. myristic_acid + ATP + CoA __> Myristoyl_CoA + AMP : myristic_acid [cyto] + ATP [cyto] + CoA [cyto] => Myristoyl_CoA [cyto] + AMP [cyto]
447. Nicotinate@ext <=> Nicotinate@cyto : Nicotinate [ext] <=> Nicotinate [cyto]
448. TAG182_202_204 __> Eicosatetraenoic_acid + DG182_202 : TAG182_202_204 [cyto] => Eicosatetraenoic_acid [cyto] + DG182_202 [cyto]
449. 1MG160_3P + _2E__Hexadecenoyl_CoA __> DG160_161_P + CoA : 1MG160_3P [cyto] + _2E__Hexadecenoyl_CoA [cyto] => DG160_161_P [cyto] + CoA [cyto]
450. 1MG160_3P + _2E__Hexadecenoyl_CoA __> DG160_161_P + CoA : 1MG160_3P [mito] + _2E__Hexadecenoyl_CoA [mito] => DG160_161_P [mito] + CoA [mito]
451. ITP __> IDP : ITP [cyto] => IDP [cyto]
452. UDP_galactose + Cerd181_160 __> UDP + GalCerd181_160 : UDP_galactose [cyto] + Cerd181_160 [cyto] => UDP [cyto] + GalCerd181_160 [cyto]
453. Triacylglycerol_pool __> TAG203_204_225 : Triacylglycerol_pool [lyso] => TAG203_204_225 [lyso]
454. Valine + AKG <=> Glutamate + 3_Methyl_2_oxobutyrate : Valine [mito] + AKG [mito] <=> Glutamate [mito] + 3_Methyl_2_oxobutyrate [mito]
455. IDP <=> IMP : IDP [peroxy] <=> IMP [peroxy]
456. PC180_181 <=> LPC180_00 + Oleate : PC180_181 [micro] <=> LPC180_00 [micro] + Oleate [micro]
457. PC180_181 <=> LPC180_00 + Oleate : PC180_181 [cyto] <=> LPC180_00 [cyto] + Oleate [cyto]
458. PC180_181 <=> LPC180_00 + Oleate : PC180_181 [lyso] <=> LPC180_00 [lyso] + Oleate [lyso]
459. sn_Glycerol_3P@cyto <=> sn_Glycerol_3P@mito : sn_Glycerol_3P [cyto] <=> sn_Glycerol_3P [mito]
460. sn_Glycerol_3P@cyto <=> sn_Glycerol_3P@peroxy : sn_Glycerol_3P [cyto] <=> sn_Glycerol_3P [peroxy]
461. Cerd181_160@cyto <=> Cerd181_160@micro : Cerd181_160 [cyto] <=> Cerd181_160 [micro]
462. AMP __> Adenosine : AMP [cyto] => Adenosine [cyto]
463. AMP __> Adenosine : AMP [mito] => Adenosine [mito]
464. TAG182_202_225@cyto __> TAG182_202_225@golgi : TAG182_202_225 [cyto] => TAG182_202_225 [micro]
465. TAG182_202_225@lyso __> TAG182_202_225@endo : TAG182_202_225 [lyso] => TAG182_202_225 [micro]
466. Dihydrobiopterin + NADPH __> Tetrahydrobiopterin + NADP+ : Dihydrobiopterin [cyto] + NADPH [cyto] => Tetrahydrobiopterin [cyto] + NADP+ [cyto]
467. ATP + Propanoyl_CoA __> ADP + Methylmalonyl_CoA : ATP [mito] + Propanoyl_CoA [mito] => ADP [mito] + Methylmalonyl_CoA [mito]
468. PC182_202@cyto __> PC182_202@endo : PC182_202 [cyto] => PC182_202 [micro]
469. PC182_202@lyso __> PC182_202@endo : PC182_202 [lyso] => PC182_202 [micro]
470. PC182_202@endo __> PC182_202@mito : PC182_202 [micro] => PC182_202 [mito]
471. ApoE@cyto __> ApoE@endo : ApoE [cyto] => ApoE [micro]
472. ApoE@lyso __> ApoE@cyto : ApoE [lyso] => ApoE [cyto]
473. ATP + Acetyl_CoA __> ADP + Malonyl_CoA : ATP [mito] + Acetyl_CoA [mito] => ADP [mito] + Malonyl_CoA [mito]
474. ATP + Acetyl_CoA __> ADP + Malonyl_CoA : ATP [cyto] + Acetyl_CoA [cyto] => ADP [cyto] + Malonyl_CoA [cyto]
475. Triacylglycerol_pool __> TAG182_204_226 : Triacylglycerol_pool [lyso] => TAG182_204_226 [lyso]
476. Myristoyl_CoA + Cholesterol __> Cholesterol_ester_myr + CoA : Myristoyl_CoA [cyto] + Cholesterol [cyto] => Cholesterol_ester_myr [cyto] + CoA [cyto]
477. PC160_161@lyso __> PC160_161@endo : PC160_161 [lyso] => PC160_161 [micro]
478. PC160_161@cyto __> PC160_161@endo : PC160_161 [cyto] => PC160_161 [micro]
479. PC160_161@endo __> PC160_161@mito : PC160_161 [micro] => PC160_161 [mito]
480. Fructose_6P + GAP <=> D_Xylulose_5P + Erythrose_4P : Fructose_6P [cyto] + GAP [cyto] <=> D_Xylulose_5P [cyto] + Erythrose_4P [cyto]
481. Docosapentaenoyl_CoA + DG182_204 __> TAG182_204_225 + CoA : Docosapentaenoyl_CoA [cyto] + DG182_204 [cyto] => TAG182_204_225 [cyto] + CoA [cyto]
482. Palmitolate@lyso __> Palmitolate@cyto : Palmitolate [lyso] => Palmitolate [cyto]
483. Palmitolate@lyso __> Palmitolate@endo : Palmitolate [lyso] => Palmitolate [micro]
484. TAG203_204_205@cyto __> TAG203_204_205@golgi : TAG203_204_205 [cyto] => TAG203_204_205 [micro]
485. TAG203_204_205@lyso __> TAG203_204_205@endo : TAG203_204_205 [lyso] => TAG203_204_205 [micro]
486. 10_Formyl_THF <=> 5,10_Methenyl_THF : 10_Formyl_THF [cyto] <=> 5,10_Methenyl_THF [cyto]
487. Cytidine@cyto __> Cytidine@mito : Cytidine [cyto] => Cytidine [mito]
488. Cytidine@ext __> Cytidine@cyto : Cytidine [ext] => Cytidine [cyto]
489. Triacylglycerol_pool __> TAG182_204_225 : Triacylglycerol_pool [lyso] => TAG182_204_225 [lyso]
490. PC_pool __> PC182_204 : PC_pool [lyso] => PC182_204 [lyso]
491. PS160_161 __> PE160_161 : PS160_161 [lyso] => PE160_161 [lyso]
492. PS160_161 __> PE160_161 : PS160_161 [mito] => PE160_161 [mito]
493. Docosahexaenoyl_CoA + DG180_181 __> TAG180_181_226 + CoA : Docosahexaenoyl_CoA [cyto] + DG180_181 [cyto] => TAG180_181_226 [cyto] + CoA [cyto]
494. CDP_choline + DG225_226 __> PC225_226 + CMP : CDP_choline [cyto] + DG225_226 [cyto] => PC225_226 [cyto] + CMP [cyto]
495. Isocitrate + NADP+ __> Oxalosuccinate + NADPH : Isocitrate [mito] + NADP+ [mito] => Oxalosuccinate [mito] + NADPH [mito]
496. Isocitrate + NADP+ __> Oxalosuccinate + NADPH : Isocitrate [cyto] + NADP+ [cyto] => Oxalosuccinate [cyto] + NADPH [cyto]
497. AKG + L_erythro_4_Hydroxyglutamate <=> D_4_Hydroxy_2_oxoglutarate + Glutamate : AKG [cyto] + L_erythro_4_Hydroxyglutamate [cyto] <=> D_4_Hydroxy_2_oxoglutarate [cyto] + Glutamate [cyto]
498. AKG + L_erythro_4_Hydroxyglutamate <=> D_4_Hydroxy_2_oxoglutarate + Glutamate : AKG [mito] + L_erythro_4_Hydroxyglutamate [mito] <=> D_4_Hydroxy_2_oxoglutarate [mito] + Glutamate [mito]
499. Thioredoxin + CTP __> dCTP + Oxidized thioredoxin : Thioredoxin [mito] + CTP [mito] => dCTP [mito] + Oxidized thioredoxin [mito]
500. Thioredoxin + CTP __> dCTP + Oxidized thioredoxin : Thioredoxin [cyto] + CTP [cyto] => dCTP [cyto] + Oxidized thioredoxin [cyto]
501. Spermine + Acetyl_CoA __> CoA + N_Acetylspermine : Spermine [cyto] + Acetyl_CoA [cyto] => CoA [cyto] + N_Acetylspermine [cyto]
502. ATP + Acetate + CoA __> AMP + Acetyl_CoA : ATP [cyto] + Acetate [cyto] + CoA [cyto] => AMP [cyto] + Acetyl_CoA [cyto]
503. ATP + Acetate + CoA __> AMP + Acetyl_CoA : ATP [mito] + Acetate [mito] + CoA [mito] => AMP [mito] + Acetyl_CoA [mito]
504. 8Z_11Z_14Z_17Z_eicosatetraenoyl_CoA + DG203_204 __> TAG203_204_204 + CoA : 8Z_11Z_14Z_17Z_eicosatetraenoyl_CoA [cyto] + DG203_204 [cyto] => TAG203_204_204 [cyto] + CoA [cyto]
505. PI225_226 __> Inositol_1P + DG225_226 : PI225_226 [cyto] => Inositol_1P [cyto] + DG225_226 [cyto]
506. PI225_226 __> Inositol_1P + DG225_226 : PI225_226 [lyso] => Inositol_1P [lyso] + DG225_226 [lyso]
507. TAG182_204_205 __> Eicosapentaenoic_acid + DG182_204 : TAG182_204_205 [cyto] => Eicosapentaenoic_acid [cyto] + DG182_204 [cyto]
508. 2_Aminomuconate + NADPH __> 2_Oxoadipate + NH3 + NADP+ : 2_Aminomuconate [cyto] + NADPH [cyto] => 2_Oxoadipate [cyto] + NH3 [cyto] + NADP+ [cyto]
509. PS204_224@endo <=> PS204_224@mito : PS204_224 [micro] <=> PS204_224 [mito]
510. PS204_224@cyto <=> PS204_224@endo : PS204_224 [cyto] <=> PS204_224 [micro]
511. PS204_224@lyso <=> PS204_224@endo : PS204_224 [lyso] <=> PS204_224 [micro]
512. Docosatetraenoic_acid + ATP + CoA __> Docosatetraenoyl_CoA + AMP : Docosatetraenoic_acid [cyto] + ATP [cyto] + CoA [cyto] => Docosatetraenoyl_CoA [cyto] + AMP [cyto]
513. TAG182_202_226@lyso __> TAG182_202_226@endo : TAG182_202_226 [lyso] => TAG182_202_226 [micro]
514. TAG182_202_226@cyto __> TAG182_202_226@golgi : TAG182_202_226 [cyto] => TAG182_202_226 [micro]
515. _R__Methylmalonyl_CoA <=> Succinyl_CoA : _R__Methylmalonyl_CoA [mito] <=> Succinyl_CoA [mito]
516. ATP + _R__5_Phosphomevalonate __> ADP + _R__5_Diphosphomevalonate : ATP [peroxy] + _R__5_Phosphomevalonate [peroxy] => ADP [peroxy] + _R__5_Diphosphomevalonate [peroxy]
517. ATP + _R__5_Phosphomevalonate __> ADP + _R__5_Diphosphomevalonate : ATP [cyto] + _R__5_Phosphomevalonate [cyto] => ADP [cyto] + _R__5_Diphosphomevalonate [cyto]
518. gamma_Linolenoyl_CoA@cyto + ATP@cyto __> gamma_Linolenoyl_CoA@peroxy + ADP@cyto : gamma_Linolenoyl_CoA [cyto] + ATP [cyto] => gamma_Linolenoyl_CoA [peroxy] + ADP [cyto]
519. CTP + Phosphocholine __> CDP_choline : CTP [cyto] + Phosphocholine [cyto] => CDP_choline [cyto]
520. Glutamate@lyso __> Glutamate@cyto : Glutamate [lyso] => Glutamate [cyto]
521. Glutamate@ext <=> Glutamate@cyto : Glutamate [ext] <=> Glutamate [cyto]
522. glu_L@cyto __> glu_L@mito : Glutamate [cyto] => Glutamate [mito]
523. NADH + L_2_Aminoadipate __> 2_Aminoadipate 6_semialdehyde + NAD+ : NADH [mito] + L_2_Aminoadipate [mito] => 2_Aminoadipate 6_semialdehyde [mito] + NAD+ [mito]
524. Palmitoyl_CoA + O2 + 2 Ferrocytochrome b5 __> _2E__Hexadecenoyl_CoA + 2 Ferricytochrome b5 : Palmitoyl_CoA [cyto] + O2 [cyto] + 2 Ferrocytochrome b5 [cyto] => _2E__Hexadecenoyl_CoA [cyto] + 2 Ferricytochrome b5 [cyto]
525. CTP + DG182_183_P __> CDP_DG182_183 : CTP [mito] + DG182_183_P [mito] => CDP_DG182_183 [mito]
526. CTP + DG182_183_P __> CDP_DG182_183 : CTP [cyto] + DG182_183_P [cyto] => CDP_DG182_183 [cyto]
527. PC182_204 __> DG182_204_P + Choline : PC182_204 [cyto] => DG182_204_P [cyto] + Choline [cyto]
528. TAG160_161_204@cyto __> TAG160_161_204@golgi : TAG160_161_204 [cyto] => TAG160_161_204 [micro]
529. TAG160_161_204@lyso __> TAG160_161_204@endo : TAG160_161_204 [lyso] => TAG160_161_204 [micro]
530. GTP + OAA __> GDP + PEP : GTP [cyto] + OAA [cyto] => GDP [cyto] + PEP [cyto]
531. GTP + OAA __> GDP + PEP : GTP [mito] + OAA [mito] => GDP [mito] + PEP [mito]
532. ATP + _R__5_Diphosphomevalonate __> Isopentenyl_PP + ADP : ATP [cyto] + _R__5_Diphosphomevalonate [cyto] => Isopentenyl_PP [cyto] + ADP [cyto]
533. ATP + _R__5_Diphosphomevalonate __> Isopentenyl_PP + ADP : ATP [peroxy] + _R__5_Diphosphomevalonate [peroxy] => Isopentenyl_PP [peroxy] + ADP [peroxy]
534. 2 Acetyl_CoA <=> CoA + Acetoacetyl_CoA : 2 Acetyl_CoA [cyto] <=> CoA [cyto] + Acetoacetyl_CoA [cyto]
535. 2 Acetyl_CoA <=> CoA + Acetoacetyl_CoA : 2 Acetyl_CoA [peroxy] <=> CoA [peroxy] + Acetoacetyl_CoA [peroxy]
536. 2 Acetyl_CoA <=> CoA + Acetoacetyl_CoA : 2 Acetyl_CoA [mito] <=> CoA [mito] + Acetoacetyl_CoA [mito]
537. 2 Farnesyl_PP __> Presqualene_PP : 2 Farnesyl_PP [peroxy] => Presqualene_PP [peroxy]
538. 2 Farnesyl_PP __> Presqualene_PP : 2 Farnesyl_PP [micro] => Presqualene_PP [micro]
539. PC182_202 + Serine __> PS182_202 + Choline : PC182_202 [cyto] + Serine [cyto] => PS182_202 [cyto] + Choline [cyto]
540. Glutamine + Pyruvate <=> 2_Oxoglutaramate + Alanine : Glutamine [mito] + Pyruvate [mito] <=> 2_Oxoglutaramate [mito] + Alanine [mito]
541. Glutamine + Pyruvate <=> 2_Oxoglutaramate + Alanine : Glutamine [cyto] + Pyruvate [cyto] <=> 2_Oxoglutaramate [cyto] + Alanine [cyto]
542. Succinate@cyto __> Succinate@mito : Succinate [cyto] => Succinate [mito]
543. succ@ext __> succ@cyto : Succinate [ext] => Succinate [cyto]
544. gamma_Linolenoyl_CoA + 1MG182_3P __> DG182_183_P + CoA : gamma_Linolenoyl_CoA [mito] + 1MG182_3P [mito] => DG182_183_P [mito] + CoA [mito]
545. gamma_Linolenoyl_CoA + 1MG182_3P __> DG182_183_P + CoA : gamma_Linolenoyl_CoA [cyto] + 1MG182_3P [cyto] => DG182_183_P [cyto] + CoA [cyto]
546. PC_pool __> PC204_224 : PC_pool [lyso] => PC204_224 [lyso]
547. N_Acetylneuraminate_9P <=> N_Acetylneuraminate : N_Acetylneuraminate_9P [cyto] <=> N_Acetylneuraminate [cyto]
548. CoA + Dihomo_gamma_linolenoyl_CoA + FAD + NAD+ __> Acetyl_CoA + FADH2 + gamma_Linolenoyl_CoA + NADH : CoA [mito] + Dihomo_gamma_linolenoyl_CoA [mito] + FAD [mito] + NAD+ [mito] => Acetyl_CoA [mito] + FADH2 [mito] + gamma_Linolenoyl_CoA [mito] + NADH [mito]
549. 4_Aminobutyrate + AKG <=> Succinate semialdehyde + Glutamate : 4_Aminobutyrate [mito] + AKG [mito] <=> Succinate semialdehyde [mito] + Glutamate [mito]
550. dUMP __> Deoxyuridine : dUMP [cyto] => Deoxyuridine [cyto]
551. DG182_202_P __> DG182_202 : DG182_202_P [cyto] => DG182_202 [cyto]
552. PC_pool __> PC180_181 : PC_pool [lyso] => PC180_181 [lyso]
553. TAG160_161_203 __> Dihomo_gamma_linolenate + DG160_161 : TAG160_161_203 [cyto] => Dihomo_gamma_linolenate [cyto] + DG160_161 [cyto]
554. Linoleate@ext + atp@cyto __> Linoleate@cyto + adp@cyto : Linoleate [ext] + ATP [cyto] => Linoleate [cyto] + ADP [cyto]
555. CoA + NAD+ + O2 + Tetracosapentaenoyl_CoA __> Acetyl_CoA + Docosapentaenoyl_CoA + NADH : CoA [peroxy] + NAD+ [peroxy] + O2 [peroxy] + Tetracosapentaenoyl_CoA [peroxy] => Acetyl_CoA [peroxy] + Docosapentaenoyl_CoA [peroxy] + NADH [peroxy]
556. 6 CoA + 6 FAD + 6 NAD+ + Myristoyl_CoA __> 7 Acetyl_CoA + 6 FADH2 + 6 NADH : 6 CoA [mito] + 6 FAD [mito] + 6 NAD+ [mito] + Myristoyl_CoA [mito] => 7 Acetyl_CoA [mito] + 6 FADH2 [mito] + 6 NADH [mito]
557. ATP + 3_Methylcrotonyl_CoA <=> ADP + 3_Methylglutaconyl_CoA : ATP [mito] + 3_Methylcrotonyl_CoA [mito] <=> ADP [mito] + 3_Methylglutaconyl_CoA [mito]
558. Adenine@ext <=> Adenine@cyto : Adenine [ext] <=> Adenine [cyto]
559. ATP + IDP <=> ADP + ITP : ATP [cyto] + IDP [cyto] <=> ADP [cyto] + ITP [cyto]
560. TAG160_161_225 __> _4,7,10,13,16__docosapentaenoic_acid + DG160_161 : TAG160_161_225 [cyto] => _4,7,10,13,16__docosapentaenoic_acid [cyto] + DG160_161 [cyto]
561. Dihomo_gamma_linolenoyl_CoA + DG160_161 __> TAG160_161_203 + CoA : Dihomo_gamma_linolenoyl_CoA [cyto] + DG160_161 [cyto] => TAG160_161_203 [cyto] + CoA [cyto]
562. PG182_183 __> DG182_183 + sn_Glycerol_3P : PG182_183 [mito] => DG182_183 [mito] + sn_Glycerol_3P [mito]
563. PS_pool __> PS182_202 : PS_pool [lyso] => PS182_202 [lyso]
564. Propanoyl_CoA + FAD __> FADH2 + Acrylyl_CoA : Propanoyl_CoA [mito] + FAD [mito] => FADH2 [mito] + Acrylyl_CoA [mito]
565. 5 CoA + gamma_Linolenoyl_CoA + 5 NAD+ + 2 O2 __> 5 Acetyl_CoA + 2 H2O2 + 5 NADH + Octanoyl_CoA : 5 CoA [mito] + gamma_Linolenoyl_CoA [mito] + 5 NAD+ [mito] + 2 O2 [mito] => 5 Acetyl_CoA [mito] + 2 H2O2 [mito] + 5 NADH [mito] + Octanoyl_CoA [mito]
566. _R__3_Hydroxybutanoate@cyto __> _R__3_Hydroxybutanoate@mito : _R__3_Hydroxybutanoate [cyto] => _R__3_Hydroxybutanoate [mito]
567. _R__3_Hydroxybutanoate@ext __> _R__3_Hydroxybutanoate@cyto : _R__3_Hydroxybutanoate [ext] => _R__3_Hydroxybutanoate [cyto]
568. PC182_203 __> LPC182_00 + Dihomo_gamma_linolenate : PC182_203 [cyto] => LPC182_00 [cyto] + Dihomo_gamma_linolenate [cyto]
569. PC182_203 __> LPC182_00 + Dihomo_gamma_linolenate : PC182_203 [lyso] => LPC182_00 [lyso] + Dihomo_gamma_linolenate [lyso]
570. TAG180_181_205 __> Eicosapentaenoic_acid + DG180_181 : TAG180_181_205 [cyto] => Eicosapentaenoic_acid [cyto] + DG180_181 [cyto]
571. Palmitate + ATP + CoA __> Palmitoyl_CoA + AMP : Palmitate [cyto] + ATP [cyto] + CoA [cyto] => Palmitoyl_CoA [cyto] + AMP [cyto]
572. Alanine@cyto __> Alanine@mito : Alanine [cyto] => Alanine [mito]
573. Alanine@ext <=> Alanine@cyto : Alanine [ext] <=> Alanine [cyto]
574. Deamido_NAD __> AMP + Nicotinate ribonucleotide : Deamido_NAD [cyto] => AMP [cyto] + Nicotinate ribonucleotide [cyto]
575. ATP + dGMP <=> ADP + dGDP : ATP [cyto] + dGMP [cyto] <=> ADP [cyto] + dGDP [cyto]
576. D_3_Hydroxyhexanoyl_ACP <=> _2E__Hexenoyl_ACP : D_3_Hydroxyhexanoyl_ACP [cyto] <=> _2E__Hexenoyl_ACP [cyto]
577. Cholesterol_ester_myr __> Cholesterol + myristic_acid : Cholesterol_ester_myr [lyso] => Cholesterol [lyso] + myristic_acid [lyso]
578. 8Z_11Z_14Z_17Z_eicosatetraenoyl_CoA + DG182_202 __> TAG182_202_204 + CoA : 8Z_11Z_14Z_17Z_eicosatetraenoyl_CoA [cyto] + DG182_202 [cyto] => TAG182_202_204 [cyto] + CoA [cyto]
579. SAM + Phosphodimethylethanolamine __> SAH + Phosphocholine : SAM [cyto] + Phosphodimethylethanolamine [cyto] => SAH [cyto] + Phosphocholine [cyto]
580. PE_pool __> PE225_226 : PE_pool [lyso] => PE225_226 [lyso]
581. TAG160_161_205 __> Eicosapentaenoic_acid + DG160_161 : TAG160_161_205 [cyto] => Eicosapentaenoic_acid [cyto] + DG160_161 [cyto]
582. PI160_161 __> Inositol_1P + DG160_161 : PI160_161 [lyso] => Inositol_1P [lyso] + DG160_161 [lyso]
583. PI160_161 __> Inositol_1P + DG160_161 : PI160_161 [cyto] => Inositol_1P [cyto] + DG160_161 [cyto]
584. Serine@cyto __> Serine@mito : Serine [cyto] => Serine [mito]
585. Serine@ext <=> Serine@cyto : Serine [ext] <=> Serine [cyto]
586. Stearate + ATP + CoA __> Stearoyl_CoA + AMP : Stearate [cyto] + ATP [cyto] + CoA [cyto] => Stearoyl_CoA [cyto] + AMP [cyto]
587. AKG + Ornithine <=> L_Glutamate 5_semialdehyde + Glutamate : AKG [mito] + Ornithine [mito] <=> L_Glutamate 5_semialdehyde [mito] + Glutamate [mito]
588. ATP + 5_Phosphoribosylformylglycinamidine __> ADP + AIR : ATP [cyto] + 5_Phosphoribosylformylglycinamidine [cyto] => ADP [cyto] + AIR [cyto]
589. gamma_Linolenate + 2 NADPH + Malonyl_CoA __> Dihomo_gamma_linolenate + CoA + 2 NADP+ : gamma_Linolenate [micro] + 2 NADPH [micro] + Malonyl_CoA [micro] => Dihomo_gamma_linolenate [micro] + CoA [micro] + 2 NADP+ [micro]
590. PS182_203 __> PE182_203 : PS182_203 [mito] => PE182_203 [mito]
591. PS182_203 __> PE182_203 : PS182_203 [lyso] => PE182_203 [lyso]
592. Triacylglycerol_pool __> TAG180_181_204 : Triacylglycerol_pool [lyso] => TAG180_181_204 [lyso]
593. Arachidonoyl_CoA + 1MG182_3P __> DG182_202_P + CoA : Arachidonoyl_CoA [cyto] + 1MG182_3P [cyto] => DG182_202_P [cyto] + CoA [cyto]
594. Arachidonoyl_CoA + 1MG182_3P __> DG182_202_P + CoA : Arachidonoyl_CoA [mito] + 1MG182_3P [mito] => DG182_202_P [mito] + CoA [mito]
595. Glycogenin_G7G1 __> Glycogenin_G7 + Glucose : Glycogenin_G7G1 [cyto] => Glycogenin_G7 [cyto] + Glucose [cyto]
596. Xanthine + O2 __> H2O2 + Urate : Xanthine [peroxy] + O2 [peroxy] => H2O2 [peroxy] + Urate [peroxy]
597. Xanthine + O2 __> H2O2 + Urate : Xanthine [cyto] + O2 [cyto] => H2O2 [cyto] + Urate [cyto]
598. TAG180_181_224@lyso __> TAG180_181_224@endo : TAG180_181_224 [lyso] => TAG180_181_224 [micro]
599. TAG180_181_224@cyto __> TAG180_181_224@golgi : TAG180_181_224 [cyto] => TAG180_181_224 [micro]
600. Cerd181_180@cyto <=> Cerd181_180@lyso : Cerd181_180 [cyto] <=> Cerd181_180 [lyso]
601. PC182_204 __> LPC182_00 + Eicosatetraenoic_acid : PC182_204 [lyso] => LPC182_00 [lyso] + Eicosatetraenoic_acid [lyso]
602. PC182_204 __> LPC182_00 + Eicosatetraenoic_acid : PC182_204 [cyto] => LPC182_00 [cyto] + Eicosatetraenoic_acid [cyto]
603. Tyrosine + AKG <=> 4_Hydroxyphenylpyruvate + Glutamate : Tyrosine [cyto] + AKG [cyto] <=> 4_Hydroxyphenylpyruvate [cyto] + Glutamate [cyto]
604. Tyrosine + AKG <=> 4_Hydroxyphenylpyruvate + Glutamate : Tyrosine [mito] + AKG [mito] <=> 4_Hydroxyphenylpyruvate [mito] + Glutamate [mito]
605. ATP + 5_Oxoproline __> ADP + Glutamate : ATP [cyto] + 5_Oxoproline [cyto] => ADP [cyto] + Glutamate [cyto]
606. ATP + Fructose_6P __> ADP + Fructose_1,6PP : ATP [cyto] + Fructose_6P [cyto] => ADP [cyto] + Fructose_1,6PP [cyto]
607. 3_Hydroxyisovaleryl_CoA <=> 3mb2coa : 3_Hydroxyisovaleryl_CoA [mito] <=> 3_Methylcrotonyl_CoA [mito]
608. AKG@cyto + Malate@mito __> AKG@mito + Malate@cyto : AKG [cyto] + Malate [mito] => AKG [mito] + Malate [cyto]
609. 2_Oxo_3_methylvalerate + Lipoamide __> S__2_Methylbutanoyl__dihydrolipoamide : 2_Oxo_3_methylvalerate [mito] + Lipoamide [mito] => S__2_Methylbutanoyl__dihydrolipoamide [mito]
610. CDP_DG182_204 + Inositol __> PI182_204 + CMP : CDP_DG182_204 [cyto] + Inositol [cyto] => PI182_204 [cyto] + CMP [cyto]
611. NAD+ __> AMP + Nicotinamide D_ribonucleotide : NAD+ [cyto] => AMP [cyto] + Nicotinamide D_ribonucleotide [cyto]
612. 7 CoA + 7 FAD + 7 NAD+ + Palmitoyl_CoA __> 8 Acetyl_CoA + 7 FADH2 + 7 NADH : 7 CoA [mito] + 7 FAD [mito] + 7 NAD+ [mito] + Palmitoyl_CoA [mito] => 8 Acetyl_CoA [mito] + 7 FADH2 [mito] + 7 NADH [mito]
613. PS_pool __> PS180_181 : PS_pool [lyso] => PS180_181 [lyso]
614. ATP + Galactose __> ADP + Galactose_1P : ATP [cyto] + Galactose [cyto] => ADP [cyto] + Galactose_1P [cyto]
615. Glycine + Succinyl_CoA <=> CoA + 2_Amino_3_oxoadipate : Glycine [mito] + Succinyl_CoA [mito] <=> CoA [mito] + 2_Amino_3_oxoadipate [mito]
616. PC182_202 __> DG182_202_P + Choline : PC182_202 [cyto] => DG182_202_P [cyto] + Choline [cyto]
617. Triacylglycerol_pool __> TAG182_202_205 : Triacylglycerol_pool [lyso] => TAG182_202_205 [lyso]
618. GMP + NADPH __> IMP + NH3 + NADP+ : GMP [cyto] + NADPH [cyto] => IMP [cyto] + NH3 [cyto] + NADP+ [cyto]
619. PE225_226 + Serine __> PS225_226 + Ethanolamine : PE225_226 [cyto] + Serine [cyto] => PS225_226 [cyto] + Ethanolamine [cyto]
620. VLDL@ext __> VLDL@lyso : VLDL [ext] => VLDL [lyso]
621. TAG203_204_224@cyto __> TAG203_204_224@golgi : TAG203_204_224 [cyto] => TAG203_204_224 [micro]
622. TAG203_204_224@lyso __> TAG203_204_224@endo : TAG203_204_224 [lyso] => TAG203_204_224 [micro]
623. LDL __> 1515 Cholesterol_ester_pool + ApoB100 + 680 Cholesterol + 110 CDP_diacylglycerol_pool + 425 PC_pool + 25 2_Lysolecithin_pool + 160 SM_pool + 30 PE_pool : LDL [lyso] => 1515 Cholesterol_ester_pool [lyso] + ApoB100 [lyso] + 680 Cholesterol [lyso] + 110 CDP_diacylglycerol_pool [lyso] + 425 PC_pool [lyso] + 25 2_Lysolecithin_pool [lyso] + 160 SM_pool [lyso] + 30 PE_pool [lyso]
624. Citrulline@ext <=> Citrulline@cyto : Citrulline [ext] <=> Citrulline [cyto]
625. Citrulline@cyto <=> Citrulline@mito : Citrulline [cyto] <=> Citrulline [mito]
626. _R__3_Hydroxyoctanoyl_ACP <=> _2E__Octenoyl_ACP : _R__3_Hydroxyoctanoyl_ACP [cyto] <=> _2E__Octenoyl_ACP [cyto]
627. Inositol_1P __> Inositol : Inositol_1P [cyto] => Inositol [cyto]
628. TAG180_181_182 __> Linoleate + DG180_181 : TAG180_181_182 [cyto] => Linoleate [cyto] + DG180_181 [cyto]
629. Tetracosatetraenoic_acid@ext + atp@cyto __> Tetracosatetraenoic_acid@cyto + adp@cyto : Tetracosatetraenoic_acid [ext] + ATP [cyto] => Tetracosatetraenoic_acid [cyto] + ADP [cyto]
630. Acetyl_CoA + Spermidine __> CoA + N_Acetylspermidine : Acetyl_CoA [cyto] + Spermidine [cyto] => CoA [cyto] + N_Acetylspermidine [cyto]
631. Aspartate@ext <=> Aspartate@cyto : Aspartate [ext] <=> Aspartate [cyto]
632. Triacylglycerol_pool __> TAG180_181_226 : Triacylglycerol_pool [lyso] => TAG180_181_226 [lyso]
633. LPC180_00@cyto __> LPC180_00@golgi : LPC180_00 [cyto] => LPC180_00 [micro]
634. LPC180_00@lyso __> LPC180_00@endo : LPC180_00 [lyso] => LPC180_00 [micro]
635. Dihomo_gamma_linolenate + ATP + CoA __> Dihomo_gamma_linolenoyl_CoA + AMP : Dihomo_gamma_linolenate [cyto] + ATP [cyto] + CoA [cyto] => Dihomo_gamma_linolenoyl_CoA [cyto] + AMP [cyto]
636. Palmitoyl_CoA@cyto __> Palmitoyl_CoA@mito : Palmitoyl_CoA [cyto] => Palmitoyl_CoA [mito]
637. Docosatetraenoyl_CoA + DG203_204 __> TAG203_204_224 + CoA : Docosatetraenoyl_CoA [cyto] + DG203_204 [cyto] => TAG203_204_224 [cyto] + CoA [cyto]
638. TAG182_204_225 __> _4,7,10,13,16__docosapentaenoic_acid + DG182_204 : TAG182_204_225 [cyto] => _4,7,10,13,16__docosapentaenoic_acid [cyto] + DG182_204 [cyto]
639. NADH + NADP+ __> NADPH + NAD+ : NADH [mito] + NADP+ [mito] => NADPH [mito] + NAD+ [mito]
640. Deoxyinosine@ext __> Deoxyinosine@cyto : Deoxyinosine [ext] => Deoxyinosine [cyto]
641. GMP __> Guanosine : GMP [cyto] => Guanosine [cyto]
642. Arachidonate + ATP + CoA __> Arachidonyl_CoA + AMP : Arachidonate [cyto] + ATP [cyto] + CoA [cyto] => Arachidonyl_CoA [cyto] + AMP [cyto]
643. CDP_DG160_161 + Inositol __> PI160_161 + CMP : CDP_DG160_161 [cyto] + Inositol [cyto] => PI160_161 [cyto] + CMP [cyto]
644. dGMP __> Deoxyguanosine : dGMP [cyto] => Deoxyguanosine [cyto]
645. GTP __> cGMP : GTP [cyto] => cGMP [cyto]
646. Serine + Palmitoyl_CoA __> 3_Dehydrosphinganine + CoA : Serine [cyto] + Palmitoyl_CoA [cyto] => 3_Dehydrosphinganine [cyto] + CoA [cyto]
647. ATP + Xanthosine_5P + NH3 __> AMP + GMP : ATP [cyto] + Xanthosine_5P [cyto] + NH3 [cyto] => AMP [cyto] + GMP [cyto]
648. FAD@cyto + FADH2@peroxy <=> FAD@peroxy + FADH2@cyto : FAD [cyto] + FADH2 [peroxy] <=> FAD [peroxy] + FADH2 [cyto]
649. FAD@cyto + FADH2@endo <=> FAD@endo + FADH2@cyto : FAD [cyto] + FADH2 [micro] <=> FAD [micro] + FADH2 [cyto]
650. Sphinganine_1P <=> Ethanolamine_P + Hexadecanal : Sphinganine_1P [cyto] <=> Ethanolamine_P [cyto] + Hexadecanal [cyto]
651. UDP_galactose + Cerd181_180 __> UDP + GalCerd181_180 : UDP_galactose [cyto] + Cerd181_180 [cyto] => UDP [cyto] + GalCerd181_180 [cyto]
652. N_Acetylglucosamine_6P <=> N_Acetylglucosamine_1P : N_Acetylglucosamine_6P [cyto] <=> N_Acetylglucosamine_1P [cyto]
653. CoA + FAD + NAD+ + Stearoyl_CoA __> Acetyl_CoA + FADH2 + NADH + Palmitoyl_CoA : CoA [mito] + FAD [mito] + NAD+ [mito] + Stearoyl_CoA [mito] => Acetyl_CoA [mito] + FADH2 [mito] + NADH [mito] + Palmitoyl_CoA [mito]
654. CoA + FAD + NAD+ + Stearoyl_CoA __> Acetyl_CoA + FADH2 + NADH + Palmitoyl_CoA : CoA [peroxy] + FAD [peroxy] + NAD+ [peroxy] + Stearoyl_CoA [peroxy] => Acetyl_CoA [peroxy] + FADH2 [peroxy] + NADH [peroxy] + Palmitoyl_CoA [peroxy]
655. Cholesterol_ester_ala __> Cholesterol_ester_pool : Cholesterol_ester_ala [lyso] => Cholesterol_ester_pool [lyso]
656. Cholesterol_ester_ala __> Cholesterol_ester_pool : Cholesterol_ester_ala [cyto] => Cholesterol_ester_pool [cyto]
657. Nicotinamide@cyto <=> Nicotinamide@ext : Nicotinamide [cyto] <=> Nicotinamide [ext]
658. Phenylalanine@cyto <=> Phenylalanine@mito : Phenylalanine [cyto] <=> Phenylalanine [mito]
659. Phenylalanine@ext <=> Phenylalanine@cyto : Phenylalanine [ext] <=> Phenylalanine [cyto]
660. SAM + Protein N6_methyl_L_lysine __> SAH + Protein N6,N6_dimethyl_L_lysine : SAM [cyto] + Protein N6_methyl_L_lysine [cyto] => SAH [cyto] + Protein N6,N6_dimethyl_L_lysine [cyto]
661. TAG225_226_226 __> Docosahexaenoic_acid + DG225_226 : TAG225_226_226 [cyto] => Docosahexaenoic_acid [cyto] + DG225_226 [cyto]
662. gamma_Linolenate@cyto <=> gamma_Linolenate@micro : gamma_Linolenate [cyto] <=> gamma_Linolenate [micro]
663. gamma_Linolenate@lyso __> gamma_Linolenate@cyto : gamma_Linolenate [lyso] => gamma_Linolenate [cyto]
664. Docosatetraenoyl_CoA + DG182_203 __> TAG182_203_224 + CoA : Docosatetraenoyl_CoA [cyto] + DG182_203 [cyto] => TAG182_203_224 [cyto] + CoA [cyto]
665. Linoleate@lyso __> Linoleate@cyto : Linoleate [lyso] => Linoleate [cyto]
666. Linoleate@cyto <=> Linoleate@micro : Linoleate [cyto] <=> Linoleate [micro]
667. ATP + GMP <=> ADP + GDP : ATP [cyto] + GMP [cyto] <=> ADP [cyto] + GDP [cyto]
668. ATP + GMP <=> ADP + GDP : ATP [mito] + GMP [mito] <=> ADP [mito] + GDP [mito]
669. CDP_DG182_202@lyso __> CDP_DG182_202@cyto : CDP_DG182_202 [lyso] => CDP_DG182_202 [cyto]
670. Squalene + NADPH + O2 __> Squalene 2,3_oxide + NADP+ : Squalene [micro] + NADPH [micro] + O2 [micro] => Squalene 2,3_oxide [micro] + NADP+ [micro]
671. Squalene + NADPH + O2 __> Squalene 2,3_oxide + NADP+ : Squalene [peroxy] + NADPH [peroxy] + O2 [peroxy] => Squalene 2,3_oxide [peroxy] + NADP+ [peroxy]
672. Malonyl_CoA __> Acetyl_CoA : Malonyl_CoA [mito] => Acetyl_CoA [mito]
673. Malonyl_CoA __> Acetyl_CoA : Malonyl_CoA [cyto] => Acetyl_CoA [cyto]
674. CDP_DG181_181 + sn_Glycerol_3P __> PGP181_181 + CMP : CDP_DG181_181 [mito] + sn_Glycerol_3P [mito] => PGP181_181 [mito] + CMP [mito]
675. GSSG + NADPH __> 2 GSH + NADP+ : GSSG [mito] + NADPH [mito] => 2 GSH [mito] + NADP+ [mito]
676. GSSG + NADPH __> 2 GSH + NADP+ : GSSG [cyto] + NADPH [cyto] => 2 GSH [cyto] + NADP+ [cyto]
677. TAG180_181_181@cyto __> TAG180_181_181@golgi : TAG180_181_181 [cyto] => TAG180_181_181 [micro]
678. TAG180_181_181@lyso __> TAG180_181_181@endo : TAG180_181_181 [lyso] => TAG180_181_181 [micro]
679. Triacylglycerol_pool __> TAG180_181_181 : Triacylglycerol_pool [lyso] => TAG180_181_181 [lyso]
680. Carbamoyl_P + Aspartate __> N_Carbamoyl_L_aspartate : Carbamoyl_P [cyto] + Aspartate [cyto] => N_Carbamoyl_L_aspartate [cyto]

This is Karlstaedt2012 - CardioNet, A Human Metabolic Network (BioModels MODEL1212040000).

Organism: Homo sapiens
Publication: PMID 22929619

Karlstaedt2012 - CardioNet, A Human Metabolic Network
CardioNet is a functionally validated metabolic network of the human cardiomyocyte that enables theorectical studies of cellular metabolic processes.
This model is described in the article:
CardioNet: A human metabolic network suited for the study of cardiomyocyte metabolism.
Karlstaedt A, Fliegner D, Kararigas G, Ruderisch HS, Regitz-Zagrosek V, Holzhütter HG.
BMC Syst Biol. 2012 Aug 29;6(1):114.
Abstract:
BACKGROUND: Availability of oxygen and nutrients in the coronary circulation is a crucial determinant of cardiac performance. Nutrient composition of coronary blood may significantly vary in specific physiological and pathological conditions, for example, administration of special diets, long-term starvation, physical exercise or diabetes. Quantitative analysis of cardiac metabolism from a systems biology perspective may help to a better understanding of the relationship between nutrient supply and efficiency of metabolic processes required for an adequate cardiac output. RESULTS:
Here we present CardioNet, the first large-scale reconstruction of the metabolic network of the human cardiomyocyte comprising 1793 metabolic reactions, including 560 transport processes in six compartments. We use flux-balance analysis to demonstrate the capability of the network to accomplish a set of 368 metabolic functions required for maintaining the structural and functional integrity of the cell. Taking the maintenance of ATP, biosynthesis of ceramide, cardiolipin and further important phospholipids as examples, we analyse how a changed supply of glucose, lactate, fatty acids and ketone bodies may influence the efficiency of these essential processes. CONCLUSIONS:
CardioNet is a functionally validated metabolic network of the human cardiomyocyte that enables theorectical studies of cellular metabolic processes crucial for the accomplishment of an adequate cardiac output. (part 5 of 10)